Pathway figure: Turning the Knobs: The Impact of Post-translational Modifications on Carbon Metabolism
Paper: Turning the Knobs: The Impact of Post-translational Modifications on Carbon Metabolism. Cleverson C. Matiolli, et al. Front Plant Sci. 2021;12:781508. PMC8787203, F5
Candidate Homo sapiens genes, from OCR of the figure and alias matching: SNRK, GAPDH, TF

Caption: PTMs modulate carbon flow through glycolysis. Glycolysis is a highly conserved linear sugar catabolic pathway leading to the generation of ATP, NADPH, pyruvate, and metabolic intermediates for macromolecules biosynthesis. Thus, the elucidation of the PTMs targeting glycolytic enzymes is pivotal to understanding carbon and energy allocation in plants. HXK1, a hexose-phosphorylating enzyme mediating glucose entry in the glycolysis catabolic pathway, is phosphorylated near its active site, which could impact its glucose-sensing or catalytic activities. It is still unclear if the phosphorylation results from the activity of an upstream kinase targeting HXK1 or autophosphorylation. HXK1 also has a predicted SUMOylation site and interacts with the SUMO-conjugating enzyme SCE1, further supporting its putative SUMOylation. FINS1 redirect F1,6P from glycolysis to sucrose synthesis, possibly integrating metabolic information through acetyl-CoA mediated acetylation. FINS1 is ubiquitinated in vivo and possibly targeted for degradation to direct carbon toward glycolytic catabolism. The reduction of GAPDH mediated by reduced Trx increases its activity. Additionally, oxidative stress increases NO accumulation and triggers GAPDH S-glutathionylation and S-nitrosylation to promote the upregulation of glycolytic genes over GAPDH glycolytic activity. PGK is phosphorylated in vivo, but the upstream kinase and the physiological consequences of the phosphorylation are still unknown. The iPGAM phosphorylation relies on ABA signaling and SnRK2.2/3/6 action, which could promote growth arrest by diminishing glycolytic flux. The ENO2 transcript can be translated to ENO2, which converts 2PG to PEP, or to MBP-1, lacking the ENO2 N-terminal region. MBP-1 inhibits the ZAT10 transcription to repress the ZAT10-mediated cold responses. SCF1 and SAP5 might ubiquitinate ENO2 and MBP-1, respectively, to control their accumulation. ENO2 interacts with bZIP75 to regulate carbon reserves during seed development. Here again, phosphorylation and ubiquitination seem to have a crucial role in regulating glycolysis to distribute C accordingly to metabolic and stress signals efficiently. The transcription factor WRI1, which modulates the transcription of PKβ1/2, is destabilized by SnRK1 direct phosphorylation, which may trigger the ubiquitination and degradation of WRI1 to regulate lipid biosynthesis. Ellipses and other rounded shapes = proteins (dashed lines: transcription factors (TFs), solid lines: enzymes). Phosphorylation (P), acetylation (Ac), sulfhydryl groups (S-H), disulfide bridge (S-S), ubiquitination (Ub), nitric oxide (NO), reactive oxygen species (ROS), reactive nitrogen species (RNS). Connectors ending with arrows = activation; connectors ending with bars = repression. Solid connectors = demonstrated pathways; dashed connectors = hypothetic pathways. Green upward arrows = induction; red downward arrows = repression. The consumption or the generation of ATP and NADPH by glycolysis were omitted for simplicity.
